Regulon: CelR regulon
Species: Streptococcus uberis 0140J
Database: RegPrecise 3
Biological process: Cellobiose utilization
Effector: CelB, cellobiose-specific PTS component EIIB; HPr, phosphocarrier protein
Regulator family: BglG
Regulator locus tag: SUB0530
Regulog: CelR - Streptococcaceae
Regulator type: Transcription factor
Regulation mode: repressor
Size: 5 genes in 1 operons
Method: comparative genomics reconstruction; positions are relative to the first gene's start codon

Regulated operons:
Operon celB-celR-celA-PF06570-celD
  Sites: TTGCTTTTTTAATAGGGAAA at -141 (score 4.8); TTTCCGCATCATTACGGAAA at -100 (score 6)
  celB (SUB0529): Cellobiose-specific PTS, component EIIB
  celR (SUB0530): Cellobiose utilization transcriptional regulator CelR, BglG family
  celA (SUB0531): Cellobiose-specific PTS, component EIIA
  PF06570 (SUB0532): Hypothetical membrane protein, PF06570 family
  celD (SUB0533): Cellobiose-specific PTS, component EIIC
